Caption: Synthetic pathway to prepare phosphine sulfides (92).
Paper: A Focused Review of Synthetic Applications of Lawesson’s Reagent in Organic Synthesis. Hena Khatoon, et al. Molecules. 2021 Nov;26(22):6937. PMC8618327, SF29
Pathway figure: Focused Review of Synthetic Applications of Lawesson’s Reagent in Organic Synthesis
